3,6-diketocamphane (cpd24151) in ModelSEED biochemistry

formula C10H14O2, charge 0, mass 166.0; SMILES CC1(C)[C@@H]2CC(=O)[C@@]1(C)CC2=O; InChIKey UDIUFGIXIGLRSM-LHLIQPBNSA-N

Synonyms: (1S)-bornane-2,5-dione; (1S,4S)-1,7,7-trimethylbicyclo[2.2.1]heptane-2,5-dione; (1S,4S)-bornane-2,5-dione

MetaCyc CPD-14061; ChEBI 36776

Formed in:
- NAD + (-)-3-exo-hydroxycamphor <=> NADH + H+ + 3,6-diketocamphane (rxn23342, EC 1.1.1.-)
Consumed in:
- NADH + O2 + H+ + 3,6-diketocamphane => H2O + NAD + 5-Oxo-1,2-campholide (rxn23343, EC 1.14.13.-)
- O2 + FMNH2 + 3,6-diketocamphane => H2O + FMN + 5-Oxo-1,2-campholide (rxn40971, EC 1.14.14.155)